BioModels BIOMD0000000014: Levchenko2000_MAPK_Scaffold (part 1 of 3)

Organism: Xenopus laevis
Publication: PMID 10823939
Annotated as: GO:0005078, GO:0000165, Reactome REACT_634

MAPK cascade on a scaffold
Citation
Levchenko, A., Bruck, J., Sternberg, P.W. (2000) .Scaffold proteins may biphasically affect the levels of mitogen-activated protein kinase signaling and reduce its threshold properties. Proc. Natl. Acad. Sci. USA 97(11):5818-5823.
http://www.pnas.org/cgi/content/abstract/97/11/5818
Description
This model describes a basic 3-stage Mitogen Activated Protein Kinase (MAPK). Kinases in solution are written as K[3,J], K[2,J], K[1,J] for MAPKKK, MAPKK, and MAPK, respectively, J indicates the phosphorylation level, J=0,1 for K3 and J=0,1,2 for K2 and K1. Scaffolds have three slots, for MAPK, MAPKK, and MAPKKK, respectively. Bound and free scaffold are denoted as S[i,j,k], where i, j, and k indicate the binding of K[1,i], K[2,j] and K[3,k] in their respective slots. Here i,j=-1,0,1,or,2 and k=-1,0,or,1. A value of -1 means the slot is empty, 0 means the unphorphorylated kinase is bound, 1 means the singly phosphorylated kinase is bound, and 2 means the doubly phosphorylated kinase is bound. Thus S[1,-1,2] is a scaffold with K[3,1] bound in the first slot and K[1,2] in the third slot, while the second slot is empty.Note: Indices X[I,J,K] are translated into the unindexed variable X_I_J_K and so forth in the SBML. Negative indices are translated as mI, etc, thus S[1,-1,2] becomes S_1_m1_2.
Rate constant Reaction
a10 = 5. MAPKP + K[1, 2] -> K_MAPKP[1, 2]
a1 = 1. RAFK + K[3, 0] -> K_RAFK[3, 0]
a2 = 0.5 RAFP + K[3, 1] -> K_RAFP[3, 1]
a3 = 3.3 K[2, 0] + K[3, 1] -> K_K[2, 0, 3, 1]
a4 = 10. MEKP + K[2, 1] -> K_MEKP[2, 1]
a5 = 3.3 K[2, 1] + K[3, 1] -> K_K[2, 1, 3, 1]
a6 = 10. MEKP + K[2, 2] -> K_MEKP[2, 2]
a7 = 20. K[1, 0] + K[2, 2] -> K_K[1, 0, 2, 2]
a8 = 5. MAPKP + K[1, 1] -> K_MAPKP[1, 1]
a9 = 20. K[1, 1] + K[2, 2] -> K_K[1, 1, 2, 2]
d10 = 0.4 K_MAPKP[1, 2] -> MAPKP + K[1, 2]
d1 = 0.4 K_RAFK[3, 0] -> RAFK + K[3, 0]
d1a = 0 S_RAFK[0, 0, 0] -> RAFK + S[0, 0, 0]
d1a = 0 S_RAFK[0, -1, 0] -> RAFK + S[0, -1, 0]
d1a = 0 S_RAFK[0, 1, 0] -> RAFK + S[0, 1, 0]
d1a = 0 S_RAFK[0, 2, 0] -> RAFK + S[0, 2, 0]
d1a = 0 S_RAFK[-1, 0, 0] -> RAFK + S[-1, 0, 0]
d1a = 0 S_RAFK[1, 0, 0] -> RAFK + S[1, 0, 0]
d1a = 0 S_RAFK[-1, -1, 0] -> RAFK + S[-1, -1, 0]
d1a = 0 S_RAFK[-1, 1, 0] -> RAFK + S[-1, 1, 0]
d1a = 0 S_RAFK[1, -1, 0] -> RAFK + S[1, -1, 0]
d1a = 0 S_RAFK[1, 1, 0] -> RAFK + S[1, 1, 0]
d1a = 0 S_RAFK[-1, 2, 0] -> RAFK + S[-1, 2, 0]
d1a = 0 S_RAFK[1, 2, 0] -> RAFK + S[1, 2, 0]
d1a = 0 S_RAFK[2, 0, 0] -> RAFK + S[2, 0, 0]
d1a = 0 S_RAFK[2, -1, 0] -> RAFK + S[2, -1, 0]
d1a = 0 S_RAFK[2, 1, 0] -> RAFK + S[2, 1, 0]
d1a = 0 S_RAFK[2, 2, 0] -> RAFK + S[2, 2, 0]
d2 = 0.5 K_RAFP[3, 1] -> RAFP + K[3, 1]
d3 = 0.42 K_K[2, 0, 3, 1] -> K[2, 0] + K[3, 1]
d4 = 0.8 K_MEKP[2, 1] -> MEKP + K[2, 1]
d5 = 0.4 K_K[2, 1, 3, 1] -> K[2, 1] + K[3, 1]
d6 = 0.8 K_MEKP[2, 2] -> MEKP + K[2, 2]
d7 = 0.6 K_K[1, 0, 2, 2] -> K[1, 0] + K[2, 2]
d8 = 0.4 K_MAPKP[1, 1] -> MAPKP + K[1, 1]
d9 = 0.6 K_K[1, 1, 2, 2] -> K[1, 1] + K[2, 2]
k10 = 0.1 K_MAPKP[1, 2] -> MAPKP + K[1, 1]
k1 = 0.1 K_RAFK[3, 0] -> RAFK + K[3, 1]
k1 = 0.1 S_RAFK[0, 0, 0] -> RAFK + S[0, 0, 1]
k1 = 0.1 S_RAFK[0, -1, 0] -> RAFK + S[0, -1, 1]
k1 = 0.1 S_RAFK[0, 1, 0] -> RAFK + S[0, 1, 1]
k1 = 0.1 S_RAFK[0, 2, 0] -> RAFK + S[0, 2, 1]
k1 = 0.1 S_RAFK[-1, 0, 0] -> RAFK + S[-1, 0, 1]
k1 = 0.1 S_RAFK[1, 0, 0] -> RAFK + S[1, 0, 1]
k1 = 0.1 S_RAFK[-1, -1, 0] -> RAFK + S[-1, -1, 1]
k1 = 0.1 S_RAFK[-1, 1, 0] -> RAFK + S[-1, 1, 1]
k1 = 0.1 S_RAFK[1, -1, 0] -> RAFK + S[1, -1, 1]
k1 = 0.1 S_RAFK[1, 1, 0] -> RAFK + S[1, 1, 1]
k1 = 0.1 S_RAFK[-1, 2, 0] -> RAFK + S[-1, 2, 1]
k1 = 0.1 S_RAFK[1, 2, 0] -> RAFK + S[1, 2, 1]
k1 = 0.1 S_RAFK[2, 0, 0] -> RAFK + S[2, 0, 1]
k1 = 0.1 S_RAFK[2, -1, 0] -> RAFK + S[2, -1, 1]
k1 = 0.1 S_RAFK[2, 1, 0] -> RAFK + S[2, 1, 1]
k1 = 0.1 S_RAFK[2, 2, 0] -> RAFK + S[2, 2, 1]
k1a = 100 RAFK + S[0, 0, 0] -> S_RAFK[0, 0, 0]
k1a = 100 RAFK + S[0, -1, 0] -> S_RAFK[0, -1, 0]
k1a = 100 RAFK + S[0, 1, 0] -> S_RAFK[0, 1, 0]
k1a = 100 RAFK + S[0, 2, 0] -> S_RAFK[0, 2, 0]
k1a = 100 RAFK + S[-1, 0, 0] -> S_RAFK[-1, 0, 0]
k1a = 100 RAFK + S[1, 0, 0] -> S_RAFK[1, 0, 0]
k1a = 100 RAFK + S[-1, -1, 0] -> S_RAFK[-1, -1, 0]
k1a = 100 RAFK + S[-1, 1, 0] -> S_RAFK[-1, 1, 0]
k1a = 100 RAFK + S[1, -1, 0] -> S_RAFK[1, -1, 0]
k1a = 100 RAFK + S[1, 1, 0] -> S_RAFK[1, 1, 0]
k1a = 100 RAFK + S[-1, 2, 0] -> S_RAFK[-1, 2, 0]
k1a = 100 RAFK + S[1, 2, 0] -> S_RAFK[1, 2, 0]
k1a = 100 RAFK + S[2, 0, 0] -> S_RAFK[2, 0, 0]
k1a = 100 RAFK + S[2, -1, 0] -> S_RAFK[2, -1, 0]
k1a = 100 RAFK + S[2, 1, 0] -> S_RAFK[2, 1, 0]
k1a = 100 RAFK + S[2, 2, 0] -> S_RAFK[2, 2, 0]
k2 = 0.1 K_RAFP[3, 1] -> RAFP + K[3, 0]
k3 = 0.1 K_K[2, 0, 3, 1] -> K[2, 1] + K[3, 1]
k3 = 0.1 S[0, 0, 1] -> S[0, 1, 1]
k3 = 0.1 S[-1, 0, 1] -> S[-1, 1, 1]
k3 = 0.1 S[1, 0, 1] -> S[1, 1, 1]
k3 = 0.1 S[2, 0, 1] -> S[2, 1, 1]
k4 = 0.1 K_MEKP[2, 1] -> MEKP + K[2, 0]
k5 = 0.1 K_K[2, 1, 3, 1] -> K[2, 2] + K[3, 1]
k5a = 0.1 S[0, 1, 1] -> S[0, 2, 1]
k5a = 0.1 S[-1, 1, 1] -> S[-1, 2, 1]
k5a = 0.1 S[1, 1, 1] -> S[1, 2, 1]
k5a = 0.1 S[2, 1, 1] -> S[2, 2, 1]
k6 = 0.1 K_MEKP[2, 2] -> MEKP + K[2, 1]
k7 = 0.1 K_K[1, 0, 2, 2] -> K[1, 1] + K[2, 2]
k7 = 0.1 S[0, 2, 0] -> S[1, 2, 0]
k7 = 0.1 S[0, 2, -1] -> S[1, 2, -1]
k7 = 0.1 S[0, 2, 1] -> S[1, 2, 1]
k8 = 0.1 K_MAPKP[1, 1] -> MAPKP + K[1, 0]
k9 = 0.1 K_K[1, 1, 2, 2] -> K[1, 2] + K[2, 2]
k9a = 0.1 S[1, 2, 0] -> S[2, 2, 0]
k9a = 0.1 S[1, 2, -1] -> S[2, 2, -1]
k9a = 0.1 S[1, 2, 1] -> S[2, 2, 1]
koff = 0.5 S[0, 0, 0] -> K[1, 0] + S[-1, 0, 0]
koff = 0.5 S[0, 0, 0] -> K[2, 0] + S[0, -1, 0]
koff = 0.5 S[0, 0, 0] -> K[3, 0] + S[0, 0, -1]
koff = 0.5 S[0, 0, -1] -> K[1, 0] + S[-1, 0, -1]
koff = 0.5 S[0, 0, 1] -> K[1, 0] + S[-1, 0, 1]
koff = 0.5 S[0, 0, -1] -> K[2, 0] + S[0, -1, -1]
koff = 0.5 S[0, 0, 1] -> K[2, 0] + S[0, -1, 1]
koff = 0.5 S[0, -1, 0] -> K[1, 0] + S[-1, -1, 0]
koff = 0.5 S[0, 1, 0] -> K[1, 0] + S[-1, 1, 0]
koff = 0.5 S[0, -1, 0] -> K[3, 0] + S[0, -1, -1]
koff = 0.5 S[0, 1, 0] -> K[3, 0] + S[0, 1, -1]
koff = 0.5 S[0, -1, -1] -> K[1, 0] + S[-1, -1, -1]
koff = 0.5 S[0, -1, 1] -> K[1, 0] + S[-1, -1, 1]
koff = 0.5 S[0, 1, -1] -> K[1, 0] + S[-1, 1, -1]
koff = 0.5 S[0, 1, 1] -> K[1, 0] + S[-1, 1, 1]
koff = 0.5 S[0, 2, 0] -> K[1, 0] + S[-1, 2, 0]
koff = 0.5 S[0, 2, 0] -> K[3, 0] + S[0, 2, -1]
koff = 0.5 S[0, 2, -1] -> K[1, 0] + S[-1, 2, -1]
koff = 0.5 S[0, 2, 1] -> K[1, 0] + S[-1, 2, 1]
koff = 0.5 S[-1, 0, 0] -> K[2, 0] + S[-1, -1, 0]
koff = 0.5 S[1, 0, 0] -> K[2, 0] + S[1, -1, 0]
koff = 0.5 S[-1, 0, 0] -> K[3, 0] + S[-1, 0, -1]
koff = 0.5 S[1, 0, 0] -> K[3, 0] + S[1, 0, -1]
koff = 0.5 S[-1, 0, -1] -> K[2, 0] + S[-1, -1, -1]
koff = 0.5 S[-1, 0, 1] -> K[2, 0] + S[-1, -1, 1]
koff = 0.5 S[1, 0, -1] -> K[2, 0] + S[1, -1, -1]
koff = 0.5 S[1, 0, 1] -> K[2, 0] + S[1, -1, 1]
koff = 0.5 S[-1, -1, 0] -> K[3, 0] + S[-1, -1, -1]
koff = 0.5 S[-1, 1, 0] -> K[3, 0] + S[-1, 1, -1]
koff = 0.5 S[1, -1, 0] -> K[3, 0] + S[1, -1, -1]
koff = 0.5 S[1, 1, 0] -> K[3, 0] + S[1, 1, -1]
koff = 0.5 S[-1, 2, 0] -> K[3, 0] + S[-1, 2, -1]
koff = 0.5 S[1, 2, 0] -> K[3, 0] + S[1, 2, -1]
koff = 0.5 S[2, 0, 0] -> K[2, 0] + S[2, -1, 0]
koff = 0.5 S[2, 0, 0] -> K[3, 0] + S[2, 0, -1]
koff = 0.5 S[2, 0, -1] -> K[2, 0] + S[2, -1, -1]
koff = 0.5 S[2, 0, 1] -> K[2, 0] + S[2, -1, 1]
koff = 0.5 S[2, -1, 0] -> K[3, 0] + S[2, -1, -1]
koff = 0.5 S[2, 1, 0] -> K[3, 0] + S[2, 1, -1]
koff = 0.5 S[2, 2, 0] -> K[3, 0] + S[2, 2, -1]
kon = 10 K[1, 0] + S[-1, 0, 0] -> S[0, 0, 0]
kon = 10 K[1, 0] + S[-1, 0, -1] -> S[0, 0, -1]
kon = 10 K[1, 0] + S[-1, 0, 1] -> S[0, 0, 1]
kon = 10 K[1, 0] + S[-1, -1, 0] -> S[0, -1, 0]
kon = 10 K[1, 0] + S[-1, 1, 0] -> S[0, 1, 0]
kon = 10 K[1, 0] + S[-1, -1, -1] -> S[0, -1, -1]
kon = 10 K[1, 0] + S[-1, -1, 1] -> S[0, -1, 1]
kon = 10 K[1, 0] + S[-1, 1, -1] -> S[0, 1, -1]
kon = 10 K[1, 0] + S[-1, 1, 1] -> S[0, 1, 1]
kon = 10 K[1, 0] + S[-1, 2, 0] -> S[0, 2, 0]
kon = 10 K[1, 0] + S[-1, 2, -1] -> S[0, 2, -1]
kon = 10 K[1, 0] + S[-1, 2, 1] -> S[0, 2, 1]
kon = 10 K[2, 0] + S[0, -1, 0] -> S[0, 0, 0]
kon = 10 K[2, 0] + S[0, -1, -1] -> S[0, 0, -1]
kon = 10 K[2, 0] + S[0, -1, 1] -> S[0, 0, 1]
kon = 10 K[2, 0] + S[-1, -1, 0] -> S[-1, 0, 0]
kon = 10 K[2, 0] + S[1, -1, 0] -> S[1, 0, 0]
kon = 10 K[2, 0] + S[-1, -1, -1] -> S[-1, 0, -1]
kon = 10 K[2, 0] + S[-1, -1, 1] -> S[-1, 0, 1]
kon = 10 K[2, 0] + S[1, -1, -1] -> S[1, 0, -1]
kon = 10 K[2, 0] + S[1, -1, 1] -> S[1, 0, 1]
kon = 10 K[2, 0] + S[2, -1, 0] -> S[2, 0, 0]
kon = 10 K[2, 0] + S[2, -1, -1] -> S[2, 0, -1]
kon = 10 K[2, 0] + S[2, -1, 1] -> S[2, 0, 1]
kon = 10 K[3, 0] + S[0, 0, -1] -> S[0, 0, 0]
kon = 10 K[3, 0] + S[0, -1, -1] -> S[0, -1, 0]
kon = 10 K[3, 0] + S[0, 1, -1] -> S[0, 1, 0]
kon = 10 K[3, 0] + S[0, 2, -1] -> S[0, 2, 0]
kon = 10 K[3, 0] + S[-1, 0, -1] -> S[-1, 0, 0]
kon = 10 K[3, 0] + S[1, 0, -1] -> S[1, 0, 0]
kon = 10 K[3, 0] + S[-1, -1, -1] -> S[-1, -1, 0]
kon = 10 K[3, 0] + S[-1, 1, -1] -> S[-1, 1, 0]
kon = 10 K[3, 0] + S[1, -1, -1] -> S[1, -1, 0]
kon = 10 K[3, 0] + S[1, 1, -1] -> S[1, 1, 0]
kon = 10 K[3, 0] + S[-1, 2, -1] -> S[-1, 2, 0]
kon = 10 K[3, 0] + S[1, 2, -1] -> S[1, 2, 0]
kon = 10 K[3, 0] + S[2,

Compartments: Cytoplasm (size 1) GO:0005737

Species
- MAPK phosphatase: symbol MAPKP; initial 0.3; UniProt Q90W58 dusp1-b
- MEK phosphatase: symbol MEKP; initial 0.2
- RAF kinase: symbol RAFK; initial 0.1; InterPro IPR003577
- RAF phosphatase: symbol RAFP; initial 0.3
- MAPK: symbol K_1_0; initial 0.4; UniProt P26696 mapk1
- MAPK-P: symbol K_1_1; initial 0; UniProt P26696 mapk1
- MAPK-PP: symbol K_1_2; initial 0; UniProt P26696 mapk1
- MEK: symbol K_2_0; initial 0.2; UniProt Q05116 map2k1
- MEK-P: symbol K_2_1; initial 0; UniProt Q05116 map2k1
- MEK-PP: symbol K_2_2; initial 0; UniProt Q05116 map2k1
- RAF: symbol K_3_0; initial 0.3; UniProt P09560 raf1
- RAF-P: symbol K_3_1; initial 0; UniProt P09560 raf1
- MAPK_MEK-PP: symbol K_K_1_0_2_2; initial 0; UniProt Q05116 map2k1; UniProt P26696 mapk1
- MAPK-P_MEK-PP: symbol K_K_1_1_2_2; initial 0; UniProt Q05116 map2k1; UniProt P26696 mapk1
- MEK_RAF-P: symbol K_K_2_0_3_1; initial 0; UniProt P09560 raf1; UniProt Q05116 map2k1
- MEK-P_RAF-P: symbol K_K_2_1_3_1; initial 0; UniProt P09560 raf1; UniProt Q05116 map2k1
- MAPK-P_MAPKPase: symbol K_MAPKP_1_1; initial 0; UniProt P26696 mapk1; UniProt Q90W58 dusp1-b
- MAPK-PP_MAPKPase: symbol K_MAPKP_1_2; initial 0; UniProt P26696 mapk1; UniProt Q90W58 dusp1-b
- MEK-P_MEKPase: symbol K_MEKP_2_1; initial 0; UniProt Q05116 map2k1
- MEK-PP_MEKPase: symbol K_MEKP_2_2; initial 0; UniProt Q05116 map2k1
- RAF_RAFK: symbol K_RAFK_3_0; initial 0; UniProt P09560 raf1
- RAF-P_RAFPase: symbol K_RAFP_3_1; initial 0; UniProt P09560 raf1
- Scaffold: symbol S_m1_m1_m1; initial 0.1
- Scaffold_RAF: symbol S_m1_m1_0; initial 0; UniProt P09560 raf1
- Scaffold_RAF-P: symbol S_m1_m1_1; initial 0; UniProt P09560 raf1
- Scaffold_MEK: symbol S_m1_0_m1; initial 0; UniProt Q05116 map2k1
- Scaffold_MEK_RAF: symbol S_m1_0_0; initial 0; UniProt P09560 raf1; UniProt Q05116 map2k1
- Scaffold_MEK_RAF-P: symbol S_m1_0_1; initial 0; UniProt P09560 raf1; UniProt Q05116 map2k1
- Scaffold_MEK-P: symbol S_m1_1_m1; initial 0; UniProt Q05116 map2k1
- Scaffold_MEK-P_RAF: symbol S_m1_1_0; initial 0; UniProt P09560 raf1; UniProt Q05116 map2k1
- Scaffold_MEK-P_RAF-P: symbol S_m1_1_1; initial 0; UniProt P09560 raf1; UniProt Q05116 map2k1
- Scaffold_MEK-PP: symbol S_m1_2_m1; initial 0; UniProt Q05116 map2k1
- Scaffold_MEK-PP_RAF: symbol S_m1_2_0; initial 0; UniProt P09560 raf1; UniProt Q05116 map2k1
- Scaffold_MEK-PP_RAF-P: symbol S_m1_2_1; initial 0; UniProt P09560 raf1; UniProt Q05116 map2k1
- Scaffold_MAPK: symbol S_0_m1_m1; initial 0; UniProt P26696 mapk1
- Scaffold_MAPK_RAF: symbol S_0_m1_0; initial 0; UniProt P09560 raf1; UniProt P26696 mapk1
- Scaffold_MAPK_RAF-P: symbol S_0_m1_1; initial 0; UniProt P09560 raf1; UniProt P26696 mapk1
- Scaffold_MAPK_MEK: symbol S_0_0_m1; initial 0; UniProt Q05116 map2k1; UniProt P26696 mapk1
- Scaffold_MAPK_MEK_RAF: symbol S_0_0_0; initial 0; UniProt P09560 raf1; UniProt Q05116 map2k1; UniProt P26696 mapk1
- Scaffold_MAPK_MEK_RAF-P: symbol S_0_0_1; initial 0; UniProt P09560 raf1; UniProt Q05116 map2k1; UniProt P26696 mapk1
- Scaffold_MAPK_MEK-P: symbol S_0_1_m1; initial 0; UniProt Q05116 map2k1; UniProt P26696 mapk1
- Scaffold_MAPK_MEK-P_RAF: symbol S_0_1_0; initial 0; UniProt P09560 raf1; UniProt Q05116 map2k1; UniProt P26696 mapk1
- Scaffold_MAPK_MEK-P_RAF-P: symbol S_0_1_1; initial 0; UniProt P09560 raf1; UniProt Q05116 map2k1; UniProt P26696 mapk1
- Scaffold_MAPK_MEK-PP: symbol S_0_2_m1; initial 0; UniProt Q05116 map2k1; UniProt P26696 mapk1
- Scaffold_MAPK_MEK-PP_RAF: symbol S_0_2_0; initial 0; UniProt P09560 raf1; UniProt Q05116 map2k1; UniProt P26696 mapk1
- Scaffold_MAPK_MEK-PP_RAF-P: symbol S_0_2_1; initial 0; UniProt P09560 raf1; UniProt Q05116 map2k1; UniProt P26696 mapk1
- Scaffold_MAPK-P: symbol S_1_m1_m1; initial 0; UniProt P26696 mapk1
- Scaffold_MAPK-P_RAF: symbol S_1_m1_0; initial 0; UniProt P09560 raf1; UniProt P26696 mapk1
- Scaffold_MAPK-P_RAF-P: symbol S_1_m1_1; initial 0; UniProt P09560 raf1; UniProt P26696 mapk1
- Scaffold_MAPK-P_MEK: symbol S_1_0_m1; initial 0; UniProt Q05116 map2k1; UniProt P26696 mapk1
- Scaffold_MAPK-P_MEK_RAF: symbol S_1_0_0; initial 0; UniProt P09560 raf1; UniProt Q05116 map2k1; UniProt P26696 mapk1
- Scaffold_MAPK-P_MEK_RAF-P: symbol S_1_0_1; initial 0; UniProt P09560 raf1; UniProt Q05116 map2k1; UniProt P26696 mapk1
- Scaffold_MAPK-P_MEK-P: symbol S_1_1_m1; initial 0; UniProt Q05116 map2k1; UniProt P26696 mapk1
- Scaffold_MAPK-P_MEK-P_RAF: symbol S_1_1_0; initial 0; UniProt P09560 raf1; UniProt Q05116 map2k1; UniProt P26696 mapk1
- Scaffold_MAPK-P_MEK-P_RAF-P: symbol S_1_1_1; initial 0; UniProt P09560 raf1; UniProt Q05116 map2k1; UniProt P26696 mapk1
- Scaffold_MAPK-P_MEK-PP: symbol S_1_2_m1; initial 0; UniProt Q05116 map2k1; UniProt P26696 mapk1
- Scaffold_MAPK-P_MEK-PP_RAF: symbol S_1_2_0; initial 0; UniProt P09560 raf1; UniProt Q05116 map2k1; UniProt P26696 mapk1
- Scaffold_MAPK-P_MEK-PP_RAF-P: symbol S_1_2_1; initial 0; UniProt P09560 raf1; UniProt Q05116 map2k1; UniProt P26696 mapk1
- Scaffold_MAPK-PP: symbol S_2_m1_m1; initial 0; UniProt P26696 mapk1
- Scaffold_MAPK-PP_RAF: symbol S_2_m1_0; initial 0; UniProt P09560 raf1; UniProt P26696 mapk1
- Scaffold_MAPK-PP_RAF-P: symbol S_2_m1_1; initial 0; UniProt P09560 raf1; UniProt P26696 mapk1
- Scaffold_MAPK-PP_MEK: symbol S_2_0_m1; initial 0; UniProt Q05116 map2k1; UniProt P26696 mapk1
- Scaffold_MAPK-PP_MEK_RAF: symbol S_2_0_0; initial 0; UniProt P09560 raf1; UniProt Q05116 map2k1; UniProt P26696 mapk1
- Scaffold_MAPK-PP_MEK_RAF-P: symbol S_2_0_1; initial 0; UniProt P09560 raf1; UniProt Q05116 map2k1; UniProt P26696 mapk1
- Scaffold_MAPK-PP_MEK-P: symbol S_2_1_m1; initial 0; UniProt Q05116 map2k1; UniProt P26696 mapk1
- Scaffold_MAPK-PP_MEK-P_RAF: symbol S_2_1_0; initial 0; UniProt P09560 raf1; UniProt Q05116 map2k1; UniProt P26696 mapk1
- Scaffold_MAPK-PP_MEK-P_RAF-P: symbol S_2_1_1; initial 0; UniProt P09560 raf1; UniProt Q05116 map2k1; UniProt P26696 mapk1
- Scaffold_MAPK-PP_MEK-PP: symbol S_2_2_m1; initial 0; UniProt Q05116 map2k1; UniProt P26696 mapk1
- Scaffold_MAPK-PP_MEK-PP_RAF: symbol S_2_2_0; initial 0; UniProt P09560 raf1; UniProt Q05116 map2k1; UniProt P26696 mapk1
- Scaffold_MAPK-PP_MEK-PP_RAF-P: symbol S_2_2_1; initial 0; UniProt P09560 raf1; UniProt Q05116 map2k1; UniProt P26696 mapk1
- Scaffold_RAF: symbol S_RAFK_m1_m1_0; initial 0; UniProt P09560 raf1
- Scaffold_MEK_RAF: symbol S_RAFK_m1_0_0; initial 0; UniProt P09560 raf1; UniProt Q05116 map2k1
- Scaffold_MEK-P_RAF: symbol S_RAFK_m1_1_0; initial 0; UniProt P09560 raf1; UniProt Q05116 map2k1
- Scaffold_MEK-PP_RAF: symbol S_RAFK_m1_2_0; initial 0; UniProt P09560 raf1; UniProt Q05116 map2k1
- Scaffold_MAPK_RAF: symbol S_RAFK_0_m1_0; initial 0; UniProt P09560 raf1; UniProt P26696 mapk1
- Scaffold_MAPK_MEK_RAF: symbol S_RAFK_0_0_0; initial 0; UniProt P09560 raf1; UniProt Q05116 map2k1; UniProt P26696 mapk1
- Scaffold_MAPK_MEK-P_RAF: symbol S_RAFK_0_1_0; initial 0; UniProt P09560 raf1; UniProt Q05116 map2k1; UniProt P26696 mapk1
- Scaffold_MAPK_MEK-PP_RAF: symbol S_RAFK_0_2_0; initial 0; UniProt P09560 raf1; UniProt Q05116 map2k1; UniProt P26696 mapk1
- Scaffold_MAPK-P_RAF: symbol S_RAFK_1_m1_0; initial 0; UniProt P09560 raf1; UniProt P26696 mapk1
- Scaffold_MAPK-P_MEK_RAF: symbol S_RAFK_1_0_0; initial 0; UniProt P09560 raf1; UniProt Q05116 map2k1; UniProt P26696 mapk1
- Scaffold_MAPK-P_MEK-P_RAF: symbol S_RAFK_1_1_0; initial 0; UniProt P09560 raf1; UniProt Q05116 map2k1; UniProt P26696 mapk1
- Scaffold_MAPK-P_MEK-PP_RAF: symbol S_RAFK_1_2_0; initial 0; UniProt P09560 raf1; UniProt Q05116 map2k1; UniProt P26696 mapk1
- Scaffold_MAPK-PP_RAF: symbol S_RAFK_2_m1_0; initial 0; UniProt P09560 raf1; UniProt P26696 mapk1
- Scaffold_MAPK-PP_MEK_RAF: symbol S_RAFK_2_0_0; initial 0; UniProt P09560 raf1; UniProt Q05116 map2k1; UniProt P26696 mapk1
- Scaffold_MAPK-PP_MEK-P_RAF: symbol S_RAFK_2_1_0; initial 0; UniProt P09560 raf1; UniProt Q05116 map2k1; UniProt P26696 mapk1
- Scaffold_MAPK-PP_MEK-PP_RAF: symbol S_RAFK_2_2_0; initial 0; UniProt P09560 raf1; UniProt Q05116 map2k1; UniProt P26696 mapk1

Reactions
1. binding of RAF and RAFK: RAF kinase + RAF => RAF_RAFK
   rate = a1 * RAFK * K_3_0
   with a1 = 1
   Reactome REACT_996, GO:0031435, GO:0006461
2. dissociation of RAF_RAFK: RAF_RAFK => RAF kinase + RAF
   rate = d1 * K_RAFK_3_0
   with d1 = 0.4
   GO:0043241
3. phosphorylation of RAF: RAF_RAFK => RAF kinase + RAF-P
   rate = k1 * K_RAFK_3_0
   with k1 = 0.1
   EC 2.7.11.1, GO:0008349, GO:0000185
4. binding of RAF-P and RAF phosphatase: RAF phosphatase + RAF-P => RAF-P_RAFPase
   rate = a2 * RAFP * K_3_1
   with a2 = 0.5
   GO:0031435
5. dissociation of RAF-P_RAFPase: RAF-P_RAFPase => RAF phosphatase + RAF-P
   rate = d2 * K_RAFP_3_1
   with d2 = 0.5
   GO:0043241
6. dephosphorylation of RAF-P: RAF-P_RAFPase => RAF phosphatase + RAF
   rate = k2 * K_RAFP_3_1
   with k2 = 0.1
   EC 3.1.3.16, GO:0006470
7. binding of MEK and RAF-P: MEK + RAF-P => MEK_RAF-P
   rate = a3 * K_2_0 * K_3_1
   with a3 = 3.3
   GO:0031434, GO:0031435, Reactome REACT_143
8. dissociation of MEK_RAF-P: MEK_RAF-P => MEK + RAF-P
   rate = d3 * K_K_2_0_3_1
   with d3 = 0.42
   GO:0043241
9. phosphorylation of MEK: MEK_RAF-P => MEK-P + RAF-P
   rate = k3 * K_K_2_0_3_1
   with k3 = 0.1
   EC 2.7.11.25, GO:0004709, GO:0006468
10. binding of MEK-P and MEK phosphatase: MEK phosphatase + MEK-P => MEK-P_MEKPase
   rate = a4 * MEKP * K_2_1
   with a4 = 10
   GO:0031435
11. dissociation of MEK-P_MEKPase: MEK-P_MEKPase => MEK phosphatase + MEK-P
   rate = d4 * K_MEKP_2_1
   with d4 = 0.8
   GO:0043241
12. dephosphorylation of MEK-P: MEK-P_MEKPase => MEK phosphatase + MEK
   rate = k4 * K_MEKP_2_1
   with k4 = 0.1
   EC 3.1.3.16, GO:0006470
13. binding of MEK-P and RAF-P: MEK-P + RAF-P => MEK-P_RAF-P
   rate = a5 * K_2_1 * K_3_1
   with a5 = 3.3
   GO:0031434, GO:0031435, Reactome REACT_143
14. dissociation of MEK-P_RAF-P: MEK-P_RAF-P => MEK-P + RAF-P
   rate = d5 * K_K_2_1_3_1
   with d5 = 0.4
   GO:0043241
15. phosphorylation of MEK-P: MEK-P_RAF-P => MEK-PP + RAF-P
   rate = k5 * K_K_2_1_3_1
   with k5 = 0.1
   EC 2.7.1.37, GO:0000186, GO:0004709, GO:0006468, Reactome REACT_614
16. binding of MEK-PP and MEK phosphatase: MEK phosphatase + MEK-PP => MEK-PP_MEKPase
   rate = a6 * MEKP * K_2_2
   with a6 = 10
   GO:0031434
17. dissociation of MEK-PP_MEKPase: MEK-PP_MEKPase => MEK phosphatase + MEK-PP
   rate = d6 * K_MEKP_2_2
   with d6 = 0.8
   GO:0043241
18. dephosphorylation of MEK-PP: MEK-PP_MEKPase => MEK phosphatase + MEK-P
   rate = k6 * K_MEKP_2_2
   with k6 = 0.1
   EC 3.1.3.16, GO:0006470
19. binding of MAPK and MEK-PP: MAPK + MEK-PP => MAPK_MEK-PP
   rate = a7 * K_1_0 * K_2_2
   with a7 = 20
   GO:0051019, GO:0031434, Reactome REACT_1780, Reactome REACT_495
20. dissociation of MAPK_MEK-PP: MAPK_MEK-PP => MAPK + MEK-PP
   rate = d7 * K_K_1_0_2_2
   with d7 = 0.6
   GO:0043241
21. phosphorylation of MAPK: MAPK_MEK-PP => MAPK-P + MEK-PP
   rate = k7 * K_K_1_0_2_2
   with k7 = 0.1
   EC 2.7.12.2, GO:0004708, GO:0006468, Reactome REACT_136, Reactome REACT_2247
22. binding of MAPK-P and MAPK phosphatase: MAPK phosphatase + MAPK-P => MAPK-P_MAPKPase
   rate = a8 * MAPKP * K_1_1
   with a8 = 5
   GO:0051019
23. dissociation of MAPK-P_MAPKPase: MAPK-P_MAPKPase => MAPK phosphatase + MAPK-P
   rate = d8 * K_MAPKP_1_1
   with d8 = 0.4
   GO:0043241
24. dephosphorylation of MAPK-P: MAPK-P_MAPKPase => MAPK phosphatase + MAPK
   rate = k8 * K_MAPKP_1_1
   with k8 = 0.1
   EC 3.1.3.16
25. binding of MAPK-P and MEK-PP: MAPK-P + MEK-PP => MAPK-P_MEK-PP
   rate = a9 * K_1_1 * K_2_2
   with a9 = 20
   GO:0051019
26. dissociation of MAPK-P_MEK-PP: MAPK-P_MEK-PP => MAPK-P + MEK-PP
   rate = d9 * K_K_1_1_2_2
   with d9 = 0.6
   GO:0043241
27. phosphorylation of MAPK-P: MAPK-P_MEK-PP => MAPK-PP + MEK-PP
   rate = k9 * K_K_1_1_2_2
   with k9 = 0.1
   EC 2.7.1.37, GO:0000187, GO:0004708
28. binding of MAPK-PP and MAPK phosphatase: MAPK phosphatase + MAPK-PP => MAPK-PP_MAPKPase
   rate = a10 * MAPKP * K_1_2
   with a10 = 5
   GO:0051019
29. dissociation of MAPK-PP_MAPKPase: MAPK-PP_MAPKPase => MAPK phosphatase + MAPK-PP
   rate = d10 * K_MAPKP_1_2
   with d10 = 0.4
   GO:0043241
30. dephosphorylation of MAPK-PP: MAPK-PP_MAPKPase => MAPK phosphatase + MAPK-P
   rate = k10 * K_MAPKP_1_2
   with k10 = 0.1
   EC 3.1.3.16, GO:0000188
31. binding of MAPK on scaffold: MAPK + Scaffold => Scaffold_MAPK
   rate = kon * K_1_0 * S_m1_m1_m1
   with kon = 10
   GO:0051019
32. dissociation of MAPK from scaffold: Scaffold_MAPK => MAPK + Scaffold
   rate = koff * S_0_m1_m1
   with koff = 0.5
   GO:0043241
33. binding of MAPK on scaffold: MAPK + Scaffold_RAF (S_m1_m1_0) => Scaffold_MAPK_RAF (S_0_m1_0)
   rate = kon * K_1_0 * S_m1_m1_0
   with kon = 10
   GO:0051019
34. dissociation of MAPK from scaffold: Scaffold_MAPK_RAF (S_0_m1_0) => MAPK + Scaffold_RAF (S_m1_m1_0)
   rate = koff * S_0_m1_0
   with koff = 0.5
   GO:0043241
35. binding of MAPK on scaffold: MAPK + Scaffold_RAF-P => Scaffold_MAPK_RAF-P
   rate = kon * K_1_0 * S_m1_m1_1
   with kon = 10
   GO:0051019
36. dissociation of MAPK from scaffold: Scaffold_MAPK_RAF-P => MAPK + Scaffold_RAF-P
   rate = koff * S_0_m1_1
   with koff = 0.5
   GO:0043241
37. binding of MAPK on scaffold: MAPK + Scaffold_MEK => Scaffold_MAPK_MEK
   rate = kon * K_1_0 * S_m1_0_m1
   with kon = 10
   GO:0051019
38. dissociation of MAPK from scaffold: Scaffold_MAPK_MEK => MAPK + Scaffold_MEK
   rate = koff * S_0_0_m1
   with koff = 0.5
   GO:0043241
39. binding of MAPK on scaffold: MAPK + Scaffold_MEK_RAF (S_m1_0_0) => Scaffold_MAPK_MEK_RAF (S_0_0_0)
   rate = kon * K_1_0 * S_m1_0_0
   with kon = 10
   GO:0051019
40. dissociation of MAPK from scaffold: Scaffold_MAPK_MEK_RAF (S_0_0_0) => MAPK + Scaffold_MEK_RAF (S_m1_0_0)
   rate = koff * S_0_0_0
   with koff = 0.5
   GO:0043241
41. binding of MAPK on scaffold: MAPK + Scaffold_MEK_RAF-P => Scaffold_MAPK_MEK_RAF-P
   rate = kon * K_1_0 * S_m1_0_1
   with kon = 10
   GO:0051019
42. dissociation of MAPK from scaffold: Scaffold_MAPK_MEK_RAF-P => MAPK + Scaffold_MEK_RAF-P
   rate = koff * S_0_0_1
   with koff = 0.5
   GO:0043241
43. binding of MAPK on scaffold: MAPK + Scaffold_MEK-P => Scaffold_MAPK_MEK-P
   rate = kon * K_1_0 * S_m1_1_m1
   with kon = 10
   GO:0051019
44. dissociation of MAPK from scaffold: Scaffold_MAPK_MEK-P => MAPK + Scaffold_MEK-P
   rate = koff * S_0_1_m1
   with koff = 0.5
   GO:0043241
45. binding of MAPK on scaffold: MAPK + Scaffold_MEK-P_RAF (S_m1_1_0) => Scaffold_MAPK_MEK-P_RAF (S_0_1_0)
   rate = kon * K_1_0 * S_m1_1_0
   with kon = 10
   GO:0051019
46. dissociation of MAPK from scaffold: Scaffold_MAPK_MEK-P_RAF (S_0_1_0) => MAPK + Scaffold_MEK-P_RAF (S_m1_1_0)
   rate = koff * S_0_1_0
   with koff = 0.5
   GO:0043241
47. binding of MAPK on scaffold: MAPK + Scaffold_MEK-P_RAF-P => Scaffold_MAPK_MEK-P_RAF-P
   rate = kon * K_1_0 * S_m1_1_1
   with kon = 10
   GO:0051019
48. dissociation of MAPK from scaffold: Scaffold_MAPK_MEK-P_RAF-P => MAPK + Scaffold_MEK-P_RAF-P
   rate = koff * S_0_1_1
   with koff = 0.5
   GO:0043241
49. binding of MAPK on scaffold: MAPK + Scaffold_MEK-PP => Scaffold_MAPK_MEK-PP
   rate = kon * K_1_0 * S_m1_2_m1
   with kon = 10
   GO:0051019
50. dissociation of MAPK from scaffold: Scaffold_MAPK_MEK-PP => MAPK + Scaffold_MEK-PP
   rate = koff * S_0_2_m1
   with koff = 0.5
   GO:0043241
51. binding of MAPK on scaffold: MAPK + Scaffold_MEK-PP_RAF (S_m1_2_0) => Scaffold_MAPK_MEK-PP_RAF (S_0_2_0)
   rate = kon * K_1_0 * S_m1_2_0
   with kon = 10
   GO:0051019
52. dissociation of MAPK from scaffold: Scaffold_MAPK_MEK-PP_RAF (S_0_2_0) => MAPK + Scaffold_MEK-PP_RAF (S_m1_2_0)
   rate = koff * S_0_2_0
   with koff = 0.5
   GO:0043241
53. binding of MAPK on scaffold: MAPK + Scaffold_MEK-PP_RAF-P => Scaffold_MAPK_MEK-PP_RAF-P
   rate = kon * K_1_0 * S_m1_2_1
   with kon = 10
   GO:0051019
54. dissociation of MAPK from scaffold: Scaffold_MAPK_MEK-PP_RAF-P => MAPK + Scaffold_MEK-PP_RAF-P
   rate = koff * S_0_2_1
   with koff = 0.5
   GO:0043241
55. binding of MAPK-P on scaffold: MAPK-P + Scaffold => Scaffold_MAPK-P
   rate = kpon * K_1_1 * S_m1_m1_m1
   with kpon = 0
   GO:0051019
56. dissociation of MAPK-P from scaffold: Scaffold_MAPK-P => MAPK-P + Scaffold
   rate = kpoff * S_1_m1_m1
   with kpoff = 0.05
   GO:0043241
57. binding of MAPK-P on scaffold: MAPK-P + Scaffold_RAF (S_m1_m1_0) => Scaffold_MAPK-P_RAF (S_1_m1_0)
   rate = kpon * K_1_1 * S_m1_m1_0
   with kpon = 0
   GO:0051019
58. dissociation of MAPK-P from scaffold: Scaffold_MAPK-P_RAF (S_1_m1_0) => MAPK-P + Scaffold_RAF (S_m1_m1_0)
   rate = kpoff * S_1_m1_0
   with kpoff = 0.05
   GO:0043241
59. binding of MAPK-P on scaffold: MAPK-P + Scaffold_RAF-P => Scaffold_MAPK-P_RAF-P
   rate = kpon * K_1_1 * S_m1_m1_1
   with kpon = 0
   GO:0051019
60. dissociation of MAPK-P from scaffold: Scaffold_MAPK-P_RAF-P => MAPK-P + Scaffold_RAF-P
   rate = kpoff * S_1_m1_1
   with kpoff = 0.05
   GO:0043241
61. binding of MAPK-P on scaffold: MAPK-P + Scaffold_MEK => Scaffold_MAPK-P_MEK
   rate = kpon * K_1_1 * S_m1_0_m1
   with kpon = 0
   GO:0051019
62. dissociation of MAPK-P from scaffold: Scaffold_MAPK-P_MEK => MAPK-P + Scaffold_MEK
   rate = kpoff * S_1_0_m1
   with kpoff = 0.05
   GO:0043241
63. binding of MAPK-P on scaffold: MAPK-P + Scaffold_MEK_RAF (S_m1_0_0) => Scaffold_MAPK-P_MEK_RAF (S_1_0_0)
   rate = kpon * K_1_1 * S_m1_0_0
   with kpon = 0
   GO:0051019
64. dissociation of MAPK-P from scaffold: Scaffold_MAPK-P_MEK_RAF (S_1_0_0) => MAPK-P + Scaffold_MEK_RAF (S_m1_0_0)
   rate = kpoff * S_1_0_0
   with kpoff = 0.05
   GO:0043241
65. binding of MAPK-P on scaffold: MAPK-P + Scaffold_MEK_RAF-P => Scaffold_MAPK-P_MEK_RAF-P
   rate = kpon * K_1_1 * S_m1_0_1
   with kpon = 0
   GO:0051019
66. dissociation of MAPK-P from scaffold: Scaffold_MAPK-P_MEK_RAF-P => MAPK-P + Scaffold_MEK_RAF-P
   rate = kpoff * S_1_0_1
   with kpoff = 0.05
   GO:0043241
67. binding of MAPK-P on scaffold: MAPK-P + Scaffold_MEK-P => Scaffold_MAPK-P_MEK-P
   rate = kpon * K_1_1 * S_m1_1_m1
   with kpon = 0
   GO:0051019
68. dissociation of MAPK-P from scaffold: Scaffold_MAPK-P_MEK-P => MAPK-P + Scaffold_MEK-P
   rate = kpoff * S_1_1_m1
   with kpoff = 0.05
   GO:0043241